One lipid class (a kind of Hexosyl ceramide), from SwissLipids.
SMILES: CC(C)CCCCCCCCCC[C@@H](O)[C@@H](O)[C@H](CO[C@@H]1O[C@H](CO)[C@@H](O)[C@H](O)[C@H]1O)NC([*])=O

Name of this entry: Glucosyl ceramide (iso-t17:0).